Fbln2
Organism: Mus musculus
Protein name: Fibulin-2

Receptors in cell-cell communication lists:
- Itgb3 (Integrin beta-3): listed by Cain 2020, ConnectomeDB2025, LIANA mouse consensus, OmniPath ligrecextra, Skelly 2018; PMID 10848816, 7543056
- Itga2b (Integrin alpha-IIb): listed by ConnectomeDB2025; inferred from the human pair; PMID 7543056
- Itgav (Integrin alpha-V): listed by ConnectomeDB2025; inferred from the human pair; PMID 7543056